# N5-(cytidine 5'-diphosphoramidyl)-L-glutamine hydrolase
EC 3.5.1.129
Class: Hydrolases > Acting on carbon-nitrogen bonds, other than peptide bonds > In linear amides
Systematic name: N5-(cytidine 5'-diphosphoramidyl)-L-glutamine amidohydrolase
Also called: N5-(cytidine 5'-diphosphoramidyl)-L-glutamine deacylase

Reaction
  N5-(cytidine 5'-diphosphoramidyl)-L-glutamine + H2O = cytidine 5'-diphosphoramidate + L-glutamate

Reactions in KEGG
  N5-(Cytidine 5'-diphosphoramidyl)-L-glutamine + H2O <=> Cytidine 5'-diphosphoramidate + L-Glutamate (R12251)

Substrates
  N5-(cytidine 5'-diphosphoramidyl)-L-glutamine; H2O

Products
  cytidine 5'-diphosphoramidate; L-glutamate

Comment
  The enzyme, characterized from the bacterium Campylobacter jejuni, is involved in formation of a unique O-methyl phosphoramidate modification on specific sugar residues within the bacterium's capsular polysaccharides.

Orthologs
  N5-(cytidine 5'-diphosphoramidyl)-L-glutamine hydrolase (K23150)

History
  EC 3.5.1.129 created 2018

References
  Taylor ZW et al. Biosynthesis of Nucleoside Diphosphoramidates in Campylobacter jejuni. Biochemistry 56:6079-6082 (2017) PMID:29023101
